STC2 (Homo sapiens): relations recorded in PhosphoSitePlus

STC2 has its phosphorylation controlled by CSNK2A1 [PMID 10947959, 27251275].